Organism: Homo sapiens

Complexes listed under this subunit:
1. Ryanodine 3 complex: [this subunit] x2 [ComplexPortal, PDB; PMID 20961976, 15276012, 14755292, 22822064, 18003898, 16084392; PDB:6uhe, PDB:6uhb, PDB:6uha, PDB:6uhh]

Subunit: RYR3